Gentamicins
Didelphidae, Comparative Toxicogenomics Database, MeSH D005839

Interactions in context:
- Gentamicins results in increased phosphorylation of and results in increased activity of AKT1 protein (PMID 15800129)
